Candidate Homo sapiens genes, from OCR of the figure and alias matching: USP35, TF, ACSL4, LPCAT3, STEAP3, DHODH, GSS, STARD7, NCOA4, GCH1, GPX4, MBOAT1, MBOAT2, POR

Caption: Mechanisms of ferroptosis regulation. The core regulatory network of ferroptosis involves a balance between driving forces and antioxidant defenses. The primary defense is the System Xc–GSH-GPX4 axis, which reduces toxic lipid hydroperoxides, with parallel pathways like FSP1-CoQ10 and GCH1-BH4 providing additional protection. Key drivers include intracellular iron, which catalyzes peroxidation via the Fenton reaction, and the enzymatic incorporation and oxidation of PUFAs into membrane phospholipids. The process culminates in the execution phase, where excessive lipid peroxide accumulation causes membrane damage and cell death, a fate that can be counteracted by membrane repair systems like ESCRT-III
Paper: Ferroptosis reshapes the tumor immune microenvironment: molecular mechanisms, immune regulation, and therapeutic synergistic strategies. Zhuangwei Lv, et al. Front Immunol. 2026 Feb 27;17(NA). PMC12982389, F1
Pathway figure: Ferroptosis regulation
